asic2 (ZFIN:ZDB-GENE-040513-4)
Organism: Danio rerio
Type: Gene Ontology causal activity model

Annotated activities:
- asic2 acts causally upstream of or within response to steroid hormone [PMID 28265462]